Complex: SNX2-SNX6 sorting nexin complex
Organism: Homo sapiens
Complex Portal accession: CPX-8839
Also called: ESCPE-1 complex; SNX-BAR sorting complex for promoting exit 1
Assembly: Heterodimer

Coat complex which is essential for shaping and maintaining endosomal membranes and regulating intracellular trafficking of cargo proteins by self-assembling into helical arrays on the membrane to stabilize and expand the local membrane curvature underlying endosomal tubule formation. Interacts with the Retromer complex (CPX-7842/CPX-7843), promoting tubulation from phosphatidylinositol 3-phosphate (PI3P)-positive endosomes which facilitates the specific transport of retromer-associated cargoes.

Properties: The heterodimer forms an antiparallel dimer of three-helix bundles with a curvature that would fit a circle with a diameter of approximately 32 nm. The C-terminal BAR domain (IPR015404) of both proteins is required for sensing and generating membrane curvature.

Gene Ontology: retromer, tubulation complex (GO:0030905); endosome membrane tubulation (GO:0097750); endosome membrane (GO:0010008); retrograde transport, endosome to Golgi (GO:0042147); phosphatidylinositol-3-phosphate binding (GO:0032266)

Components:
1. SNX2 (Sorting nexin-2, UniProt O60749), 1 copy
2. SNX6 (Sorting nexin-6, UniProt Q9UNH7), 1 copy

Evidence: physical interaction evidence used in manual assertion (ECO:0000353); intact:EBI-24471017
References: PMID 37089068, PMID 38033809, PMID 37322239